PI3K (Class I phosphoinositide-3-kinase)
Signalling relations curated in SPIKE. Organism: Homo sapiens.

- Complex with members: PI3K - p85, PI3K - p110, PIK3CA
- Upstream: ERBB2 activates (+) PI3K by physical interaction, acting on PI3K - p85 [Maklad 2009, PMID 18830272]
- Upstream: ERBB3 activates (+) PI3K by physical interaction, acting on PI3K - p85 [Maklad 2009, PMID 18830272]
- Upstream: PDGFR activates (+) PI3K, acting on PI3K - p85 [Ding 2010, PMID 20606160]
- Upstream: IGF1R activates (+) PI3K by physical interaction, acting on PI3K - p85 [Demicco 2011, PMID 22020193]
- Upstream: FGFR activates (+) PI3K, acting on PI3K - p85 [Sakata 2002, PMID 12430714]
- Upstream: Ras GTPases activates (+) PI3K, acting on PI3K - p110 [Castellano 2011, PMID 21779497] [Yadav 2011, PMID 21480388] [Samstag 2005, PMID 16083947] [Rodriguez-Viciana 1994, PMID 8052307] [Fujioka 2011, PMID 21283725]
- Upstream: EGFR activates (+) PI3K by physical interaction, acting on PI3K - p85 [Katso 2001, PMID 11687500] [Kurosu 1997, PMID 9305878]
- Upstream: KRAS activates (+) PI3K by physical interaction, acting on PI3K - p85. zebrafish [Castellano 2010, PMID 20563706] [Liu 2008, PMID 18682746]
- Upstream: AR activates (+) PI3K by physical interaction, acting on PI3K - p85 [Lei 2006, PMID 16697957]
- Upstream: PTEN inhibits (-) PI3K by physical interaction, acting on PI3K - p85 [Goswami 2006, PMID 16540633]
- Upstream: Src kinases activates (+) PI3K by phosphorylation, acting on PIK3CA [Arcaro 2007, PMID 17275257]
- Upstream: EGFR-ERBB3 activates (+) PI3K by physical interaction, acting on PIK3R1 [Mitsudomi 2009, PMID 19922469]
- Downstream: PI3K activates (+) PDPK1 by phosphorylation [Dent 2003, PMID 12947395] [Chung 2006, PMID 17053865]
- Downstream: PI3K activates (+) the regulation of PIP3 by PI(4,5)P2 by phosphorylation, acting on PI(4,5)P2
- Downstream: PI3K activates (+) PAK1 by phosphorylation [Papakonstanti 2002, PMID 12181358]